References for The Chloroplast Trigalactosyldiacylglycerol-5 (TGD5) Family. (TC 8.A.86)
============================================================

Fan, J., Z. Zhai, C. Yan, and C. Xu. (2015). Arabidopsis TRIGALACTOSYLDIACYLGLYCEROL5 Interacts with TGD1, TGD2, and TGD4 to Facilitate Lipid Transfer from the Endoplasmic Reticulum to Plastids. Plant Cell 27: 2941-2955.
Paolillo, R., I. Spinello, M.T. Quaranta, L. Pasquini, E. Pelosi, F. Lo Coco, U. Testa, and C. Labbaye. (2015). Human TM9SF4 Is a New Gene Down-Regulated by Hypoxia and Involved in Cell Adhesion of Leukemic Cells. PLoS One 10: e0126968.
Perrin, J., M. Mortier, A.C. Jacomin, P. Viargues, D. Thevenon, and M.O. Fauvarque. (2015). The nonaspanins TM9SF2 and TM9SF4 regulate the plasma membrane localization and signalling activity of the peptidoglycan recognition protein PGRP-LC in Drosophila. J Innate Immun 7: 37-46.
Pruvot, B., V. Laurens, F. Salvadori, E. Solary, L. Pichon, and J. Chluba. (2010). Comparative analysis of nonaspanin protein sequences and expression studies in zebrafish. Immunogenetics 62: 681-699.
Sun, L., Z. Meng, Y. Zhu, J. Lu, Z. Li, Q. Zhao, Y. Huang, L. Jiang, and X. Yao. (2018). TM9SF4 is a novel factor promoting autophagic flux under amino acid starvation. Cell Death Differ 25: 368-379.